Immune System Diseases
Organism: Homo sapiens
Source: DisGeNet, disease

Members (4):
- ARG1, CNR2, EIF2AK4, POMC